MNXR120809: reaction in the MetaNetX namespace

Reaction: S-adenosyl-L-homocysteine + a [2,4-di-O-methyl-alpha-L-fucopyranosyl-(1->3)-alpha-L-rhamnopyranosyl-(1->3)-2-O-methyl-alpha-L-rhamnopyranosyl] dimycocerosyl phenol-phthiocerol + H(+) = S-adenosyl-L-methionine + a [2-O-methyl-alpha-L-fucopyranosyl-(1->3)-alpha-L-rhamnopyranosyl-(1->3)-2-O-methyl-alpha-L-rhamnopyranosyl] dimycocerosyl phenol-phthiocerol
Mass and charge balanced.
EC numbers: 2.1.1.M15

The same reaction in each source database:
- MetaCyc RXN-17281: S-adenosyl-L-methionine + a [2-O-methyl-alpha-L-fucopyranosyl-(1->3)-alpha-L-rhamnopyranosyl-(1->3)-2-O-methyl-alpha-L-rhamnopyranosyl] dimycocerosyl phenol-phthiocerol => a [2,4-di-O-methyl-alpha-L-fucopyranosyl-(1->3)-alpha-L-rhamnopyranosyl-(1->3)-2-O-methyl-alpha-L-rhamnopyranosyl] dimycocerosyl phenol-phthiocerol + S-adenosyl-L-homocysteine + H+
